Pathway: tricarboxylic acid cycle
Organism: Salmonella typhimurium (strain LT2 / SGSC1412 / ATCC 700720)

Class: Carbohydrate metabolism

Member: Succinate dehydrogenase cytochrome b556 subunit, gene sdhC (STM0732), UniProt P63725
  Cofactors: heme
  Location: Cell inner membrane; Multi-pass membrane protein
  Function: Membrane-anchoring subunit of succinate dehydrogenase (SDH).

Sub-pathway: isocitrate from oxaloacetate
Step 1 of 2: Citrate synthase, gene gltA (STM0730), UniProt O68883, EC 2.3.3.16
  oxaloacetate + acetyl-CoA + H2O = citrate + CoA + H(+) [RHEA:16845]
  Regulation: Allosterically inhibited by NADH.
Step 1 of 2: 2-methylcitrate synthase, gene prpC (STM0369), UniProt Q56063, EC 2.3.3.5, 2.3.3.16
  propanoyl-CoA + oxaloacetate + H2O = (2S,3S)-2-methylcitrate + CoA + H(+) [RHEA:23780] PMID:10482501, PMID:20970504
  oxaloacetate + acetyl-CoA + H2O = citrate + CoA + H(+) [RHEA:16845] PMID:10482501, PMID:20970504
  Function: Involved in the catabolism of short chain fatty acids (SCFA) via the tricarboxylic acid (TCA)(acetyl degradation route) and via the 2-methylcitrate cycle I (propionate degradation route). Catalyzes the Claisen condensation of propionyl-CoA and oxaloacetate (OAA) to yield 2-methylcitrate (2-MC) and CoA. Also catalyzes the condensation of oxaloacetate with acetyl-CoA or butyryl-CoA but with a lower specificity.
  Evidence for the pathway: curator inference (PMID:9006051)
Step 2 of 2: Aconitate hydratase A, gene acnA (STM1712), UniProt Q8ZP52, EC 4.2.1.3, 4.2.1.99
  citrate = D-threo-isocitrate [RHEA:10336] PMID:11294638
  (2S,3R)-3-hydroxybutane-1,2,3-tricarboxylate = 2-methyl-cis-aconitate + H2O [RHEA:17941] PMID:11294638
  Cofactors: [4Fe-4S] cluster
  Function: Involved in the catabolism of short chain fatty acids (SCFA) via the tricarboxylic acid (TCA)(acetyl degradation route) and the 2-methylcitrate cycle I (propionate degradation route). Catalyzes the reversible isomerization of citrate to isocitrate via cis-aconitate. Also catalyzes the hydration of 2-methyl-cis-aconitate to yield (2R,3S)-2-methylisocitrate. The (2S,3S)-2-methylcitrate (2-MC) is a very poor substrate (PubMed:11294638). The apo form of AcnA functions as a RNA-binding regulatory protein (By similarity).
  Evidence for the pathway: curator inference (PMID:11294638)
Step 2 of 2: Aconitate hydratase B, gene acnB (STM0158), UniProt Q8ZRS8, EC 4.2.1.3, 4.2.1.99
  citrate = D-threo-isocitrate [RHEA:10336] PMID:11294638
  (2S,3R)-3-hydroxybutane-1,2,3-tricarboxylate = 2-methyl-cis-aconitate + H2O [RHEA:17941] PMID:11294638
  Cofactors: [4Fe-4S] cluster
  Evidence for the pathway: curator inference (PMID:11294638)
Step 2 of 2: 2-methylcitrate dehydratase, gene prpD (STM0370), UniProt P74840, EC 4.2.1.79, 4.2.1.3
  (2S,3S)-2-methylcitrate = 2-methyl-cis-aconitate + H2O [RHEA:17725] PMID:11294638
  citrate = D-threo-isocitrate [RHEA:10336] PMID:11294638
  Function: Involved in the catabolism of short chain fatty acids (SCFA) via the 2-methylcitrate cycle I (propionate degradation route). Catalyzes the dehydration of 2-methylcitrate (2-MC) to yield the cis isomer of 2-methyl-aconitate. It is also able to catalyze the dehydration of citrate at a lower rate, and the hydration of cis-aconitate. It has no aconitase-like activity and is unable to catalyze the hydration of 2-methyl-cis-aconitate.
  Evidence for the pathway: curator inference (PMID:11294638)

Sub-pathway: succinate from succinyl-CoA (ligase route)
Step 1 of 1: Succinate--CoA ligase [ADP-forming] subunit beta, gene sucC (STM0738), UniProt P66869, EC 6.2.1.5
  succinyl-CoA + ADP + phosphate => succinate + ATP + CoA [RHEA:17661]
  succinyl-CoA + GDP + phosphate => GTP + succinate + CoA [RHEA:22120]
  Cofactors: Mg(2+)
  Function: Succinyl-CoA synthetase functions in the citric acid cycle (TCA), coupling the hydrolysis of succinyl-CoA to the synthesis of either ATP or GTP and thus represents the only step of substrate-level phosphorylation in the TCA. The beta subunit provides nucleotide specificity of the enzyme and binds the substrate succinate, while the binding sites for coenzyme A and phosphate are found in the alpha subunit.
  Evidence for the pathway: by sequence model

Sub-pathway: fumarate from succinate (bacterial route)
Step 1 of 1: Succinate dehydrogenase flavoprotein subunit, gene sdhA (STM0734), UniProt Q8ZQU3, EC 1.3.5.1
  a quinone + succinate = fumarate + a quinol [RHEA:40523]
  Cofactors: FAD
  Location: Cell inner membrane; Peripheral membrane protein; Cytoplasmic side
  Function: Two distinct, membrane-bound, FAD-containing enzymes are responsible for the catalysis of fumarate and succinate interconversion; the fumarate reductase is used in anaerobic growth, and the succinate dehydrogenase is used in aerobic growth.
  Evidence for the pathway: by similarity
Step 1 of 1: Succinate dehydrogenase iron-sulfur subunit, gene sdhB (STM0735), UniProt Q8ZQU2, EC 1.3.5.1
  a quinone + succinate = fumarate + a quinol [RHEA:40523]
  Cofactors: [2Fe-2S] cluster, [3Fe-4S] cluster, [4Fe-4S] cluster
  Function: Two distinct, membrane-bound, FAD-containing enzymes are responsible for the catalysis of fumarate and succinate interconversion; the fumarate reductase is used in anaerobic growth, and the succinate dehydrogenase is used in aerobic growth.

Sub-pathway: (S)-malate from fumarate
Step 1 of 1: Fumarate hydratase class I, aerobic, gene fumA (STM1468), UniProt P40720, EC 4.2.1.2, 5.3.2.2
  (S)-malate = fumarate + H2O [RHEA:12460]
  oxaloacetate = enol-oxaloacetate [RHEA:16021]
  Cofactors: [4Fe-4S] cluster
  Evidence for the pathway: by similarity
Step 1 of 1: Fumarate hydratase class II, gene fumC (STM1469), UniProt Q8ZPL7, EC 4.2.1.2
  (S)-malate = fumarate + H2O [RHEA:12460]
  Location: Cytoplasm
  Evidence for the pathway: by sequence model
